Olfr774 (MGI:MGI:3030608)
GO-CAM causal activity model. Organism: Mus musculus.

Annotated activities:
- Or6c5 acts causally upstream of or within G protein-coupled receptor signaling pathway [PMID 14611657]
- Or6c5 acts causally upstream of or within sensory perception of smell [PMID 14611657]
- Or6c5 has olfactory receptor activity [PMID 14611657]
Other statements:
- Or6c5 (located in membrane) [PMID 14611657]